a beta-D-glucuronoside(in) + ATP + H2O = a beta-D-glucuronoside(out) + ADP + phosphate + H(+)
Rhea reaction RHEA:86935

Left side:
- a beta-D-glucuronoside [β-D-glucosiduronate] (inside): CHEBI:83411; formula C6H8O7R, charge -1; SMILES *O[C@@H]1O[C@H](C(=O)[O-])[C@@H](O)[C@H](O)[C@H]1O
- ATP [ATP(4−)]: CHEBI:30616; formula C10H12N5O13P3, charge -4; SMILES Nc1ncnc2c1ncn2[C@@H]1O[C@H](COP(=O)([O-])OP(=O)([O-])OP(=O)([O-])[O-])[C@@H](O)[C@H]1O
- H2O [water]: CHEBI:15377; formula H2O, charge 0; SMILES O
Right side:
- a beta-D-glucuronoside [β-D-glucosiduronate] (outside): CHEBI:83411; formula C6H8O7R, charge -1; SMILES *O[C@@H]1O[C@H](C(=O)[O-])[C@@H](O)[C@H](O)[C@H]1O
- ADP [ADP(3−)]: CHEBI:456216; formula C10H12N5O10P2, charge -3; SMILES Nc1ncnc2c1ncn2[C@@H]1O[C@H](COP(=O)([O-])OP(=O)([O-])[O-])[C@@H](O)[C@H]1O
- phosphate [hydrogenphosphate]: CHEBI:43474; formula HO4P, charge -2; SMILES O=P([O-])([O-])O
- H(+) [hydron]: CHEBI:15378; formula H, charge 1; SMILES [H+]
Reaction SMILES (left to right): *O[C@@H]1O[C@H](C(=O)[O-])[C@@H](O)[C@H](O)[C@H]1O.NC1=NC=NC2=C1N=CN2[C@@H]1O[C@H](COP(=O)([O-])OP(=O)([O-])OP(=O)([O-])[O-])[C@@H](O)[C@H]1O.[H]O[H]>>*O[C@@H]1O[C@H](C(=O)[O-])[C@@H](O)[C@H](O)[C@H]1O.NC1=NC=NC2=C1N=CN2[C@@H]1O[C@H](COP(=O)([O-])OP(=O)([O-])[O-])[C@@H](O)[C@H]1O.O=P([O-])([O-])O.[H+]
Status: approved, transport across a membrane, chemically balanced.
General form of 11 reaction(s):
- 17beta-estradiol 17-O-(beta-D-glucuronate)(in) + ATP + H2O = 17beta-estradiol 17-O-(beta-D-glucuronate)(out) + ADP + phosphate + H(+) (RHEA:60128)
- 3beta-androst-5-en-17-one 3-O-(beta-D-glucuronate)(in) + ATP + H2O = 3beta-androst-5-en-17-one 3-O-(beta-D-glucuronate)(out) + ADP + phosphate + H(+) (RHEA:86835)
- epitestosterone 17-O-(beta-D-glucuronate)(in) + ATP + H2O = epitestosterone 17-O-(beta-D-glucuronate)(out) + ADP + phosphate + H(+) (RHEA:86839)
- 3alpha-hydroxyetiocholan-17-one 3-O-(beta-D-glucuronate)(in) + ATP + H2O = 3alpha-hydroxyetiocholan-17-one 3-O-(beta-D-glucuronate)(out) + ADP + phosphate + H(+) (RHEA:86843)
- testosterone 17-O-(beta-D-glucuronate)(in) + ATP + H2O = testosterone 17-O-(beta-D-glucuronate)(out) + ADP + phosphate + H(+) (RHEA:86847)
- estrone 3-O-(beta-D-glucuronate)(in) + ATP + H2O = estrone 3-O-(beta-D-glucuronate)(out) + ADP + phosphate + H(+) (RHEA:86851)
- 17beta-estradiol 3-O-(beta-D-glucuronate)(in) + ATP + H2O = 17beta-estradiol 3-O-(beta-D-glucuronate)(out) + ADP + phosphate + H(+) (RHEA:86855)
- 16alpha,17beta-estriol 3-O-(beta-D-glucuronate)(in) + ATP + H2O = 16alpha,17beta-estriol 3-O-(beta-D-glucuronate)(out) + ADP + phosphate + H(+) (RHEA:86859)
- 16alpha,17beta-estriol 16-O-(beta-D-glucuronate)(in) + ATP + H2O = 16alpha,17beta-estriol 16-O-(beta-D-glucuronate)(out) + ADP + phosphate + H(+) (RHEA:86863)
- 5alpha-dihydrotestosterone 17-O-(beta-D-glucuronate)(in) + ATP + H2O = 5alpha-dihydrotestosterone 17-O-(beta-D-glucuronate)(out) + ADP + phosphate + H(+) (RHEA:86927)
- hyodeoxycholate 6-O-(beta-D-glucuronate)(in) + ATP + H2O = hyodeoxycholate 6-O-(beta-D-glucuronate)(out) + ADP + phosphate + H(+) (RHEA:86939)

Enzymes curated in Swiss-Prot (18 proteins, 9 organisms):
- Homo sapiens (Human): ABCC3, ATP-binding cassette sub-family C member 3 (O15438; physiological direction left-to-right; experimental; PMID:29175180, PMID:30959153, PMID:31704245, PMID:37485728); ABCC1, ATP-binding cassette sub-family C member 1 (P33527; physiological direction left-to-right; experimental; PMID:8640791, PMID:9355767); ABCC2, ATP-binding cassette sub-family C member 2 (Q92887; physiological direction left-to-right; experimental; PMID:10220572, PMID:10421658, PMID:11500505, PMID:29175180, PMID:30959153, PMID:31704245, PMID:9355767); ABCG2, Broad substrate specificity ATP-binding cassette transporter ABCG2 (Q9UNQ0; physiological direction left-to-right; experimental; PMID:12682043, PMID:29175180, PMID:30959153)
- Rattus norvegicus (Rat): Abcc3, ATP-binding cassette sub-family C member 3 (O88563; physiological direction left-to-right; by similarity); Abcc2, ATP-binding cassette sub-family C member 2 (Q63120; physiological direction left-to-right; experimental; PMID:10220572, PMID:11306690); Abcg2, Broad substrate specificity ATP-binding cassette transporter ABCG2 (Q80W57; physiological direction left-to-right; by similarity); Abcc1, ATP-binding cassette sub-family C member 1 (Q8CG09; physiological direction left-to-right; by similarity)
- Bos taurus (Bovine): ABCC1, ATP-binding cassette sub-family C member 1 (Q8HXQ5; physiological direction left-to-right; by similarity)
- Canis lupus familiaris (Dog) (Canis familiaris): ABCC1, ATP-binding cassette sub-family C member 1 (Q6UR05; physiological direction left-to-right; by similarity)
- Macaca fascicularis (Crab-eating macaque) (Cynomolgus monkey): ABCC1, ATP-binding cassette sub-family C member 1 (Q864R9; physiological direction left-to-right; by similarity)
- Macaca mulatta (Rhesus macaque): ABCG2, Broad substrate specificity ATP-binding cassette transporter ABCG2 (Q5MB13; physiological direction left-to-right; by similarity)
- Mus musculus (Mouse): Abcc3, ATP-binding cassette sub-family C member 3 (B2RX12; physiological direction left-to-right; by similarity); Abcc1, ATP-binding cassette sub-family C member 1 (O35379; physiological direction left-to-right; by similarity); Abcg2, Broad substrate specificity ATP-binding cassette transporter ABCG2 (Q7TMS5; physiological direction left-to-right; by similarity); Abcc2, ATP-binding cassette sub-family C member 2 (Q8VI47; physiological direction left-to-right; by similarity)
- Oryctolagus cuniculus (Rabbit): ABCC2, ATP-binding cassette sub-family C member 2 (Q28689; physiological direction left-to-right; by similarity)
- Sus scrofa (Pig): ABCG2, Broad substrate specificity ATP-binding cassette transporter ABCG2 (Q8MIB3; physiological direction left-to-right; by similarity)
